F-BAR and double SH3 domains protein 2 (gene FCHSD2, UniProt Q3USJ8, HMDBP14127); also called Protein nervous wreck 1, SH3 multiple domains protein 3, NWK1

Organism: Mus musculus
Specific function: Adapter protein that plays a role in endocytosis via clathrin-coated pits. Contributes to the internalization of cell surface receptors, such as integrin ITGB1 and transferrin receptor. Promotes endocytosis of EGFR in cancer cells, and thereby contributes to the down-regulation of EGFR signaling. Recruited to clathrin-coated pits during a mid-to-late stage of assembly, where it is required for normal progress from U-shaped intermediate stage pits to terminal, omega-shaped pits. Binds to membranes enriched in phosphatidylinositol 3,4-bisphosphate or phosphatidylinositol 3,4,5-trisphosphate (By similarity). When bound to membranes, promotes actin polymerization via its interaction with WAS and/or WASL which leads to the activation of the Arp2/3 complex (PubMed:23437151). Does not promote actin polymerisation in the absence of membranes (By similarity).
Domains: SH3_1 (PF00018), FCH (PF00611), SH3_9 (PF14604)

Associated metabolites
Phosphatidylinositol 3,4,5-trisphosphate

Gene Ontology
Biological process: protein transport; regulation of actin filament polymerization; neuromuscular synaptic transmission; positive regulation of Arp2/3 complex-mediated actin nucleation; multi-organism membrane organization; clathrin-dependent endocytosis; positive regulation of actin filament polymerization
Cellular component: stereocilium shaft; recycling endosome; neuromuscular junction; plasma membrane; coated pit
Molecular function: phosphatidylinositol-3,4-bisphosphate binding; phosphatidylinositol-3,4,5-trisphosphate binding

References
PMID 15489334, PMID 16141072, PMID 21183079, PMID 17242355, PMID 12693553, PMID 15067381, PMID 23761074, PMID 23437151, PMID 26686642, PMID 29887380